Reaction: Acetyl-CoA + Malonate <-> Acetate + Malonyl-CoA (SABIO-RK)
Pathways: beta-Alanine metabolism; Propanoate metabolism
KEGG Reaction: R00743